References for The AAA-ATPase, Bcs1 (Bcs1) Family (TC 9.A.62)

Tjaden, J., C. Schwöppe, T. Möhlmann, P.W. Quick, and H.E. Neuhaus. (1998). Expression of a plastidic ATP/ADP transporter gene in Escherichia coli leads to a functional adenine nucleotide transport system in the bacterial cytoplasmic membrane. J. Biol. Chem. 273: 9630-9636. 9545295
Wagener, N. and W. Neupert. (2012). Bcs1, a AAA protein of the mitochondria with a role in the biogenesis of the respiratory chain. J Struct Biol 179: 121-125. 22575765
Wagener, N., M. Ackermann, S. Funes, and W. Neupert. (2011). A pathway of protein translocation in mitochondria mediated by the AAA-ATPase Bcs1. Mol. Cell 44: 191-202. 22017868